Text mining of the figure suggests these Homo sapiens genes: TLR4, TLR7, JAK1, TYK2, MYD88, MIR4661, IRAK4, IRAK1, IFNAR1, TRAF6, TAB2, MIR1231, TAB1, IRF3, IRF7, MYH7, MYH7B

Caption: Expression and signaling of type I and III IFNs are modulated by miRNA and AU-rich element (ARE)-binding proteins (ARE-BPs). Type I and III IFNs and specific miRNAs are induced by pattern recognition receptors sensing microbial PAMPs (more details in ). Type I and III IFNs signal in an autocrine and paracrine fashion to activate Jak/STAT proteins upon engagement of IFNαβ receptor (composed of IFNAR1 and IFNAR2 subunits) and IFNλ receptor (composed of IFNLR1 and IL-10R2 subunits) respectively. Phosphorylation of the receptor will lead to the recruitment and activation of the ISGF3 complex comprising STAT1, STAT2, and IRF9 proteins. The phosporylated ISGF3 complex translocates into the nucleus and binds to promoters containing ISRE sequences, activating transcription of ISGs and miRNAs. miRNAs inhibit the transcription of type I and III IFN genes by targeting the 3′ UTR of genes downstream of MyD88 signaling pathway (IRAK1, TRAF6, and TAB). Type I and III IFN transcripts, besides being miRNA targets themselves, harbor AREs in their 3′ UTR, which recruit ARE-BPs involved in post-transcriptional regulation. Lastly, IFN signaling is suppressed by miRNAs, which target the 3′ UTRs of IFNAR1, STAT1, and STAT2 genes. In contrast, miR-155 increases type I and III IFN signaling by downregulating SOCS1, which is a negative regulator of JAK/STAT signaling. ISGF3, interferon-stimulated gene factor 3; SOCS1, suppressor of cytokine signaling; IRAK, interleukin-1 receptor-associated kinase; TRAF, TNF receptor-associated factor; TAK, TGF-beta-activated kinase; TAB, TAK-binding protein.
Paper: Post-Transcriptional Regulation of Interferons and Their Signaling Pathways. Ram Savan. J Interferon Cytokine Res. 2014 May 1;34(5):318-329. PMC4015472, F2
Pathway figure: Post-Transcriptional Regulation of Interferons and Their Signaling Pathways
